Candidate Homo sapiens genes, from OCR of the figure and alias matching: SMAD2, SMAD3, STAT3, STAT1, IFNG, NCOR2, NFAT5, FOXP3

Caption: The regulatory roles of microRNAs in Tregs. A—Foxp3 directly regulates the expression of micro155. Micro155 directly targets the 3′ UTR of the mRNA of suppressor of cytokine signaling 1 (SOCS1), which suppresses IL-2 signaling. B—Micro146a negatively regulates IFNγ production by directly targeting its key transcription factor Stat1. C—Micro17-92 regulates secretion of the immunosuppressive cytokine IL-10. D—The expression of micro142-3p is negatively regulated by Foxp3 directly or indirectly. Micro142-3p inhibits the production and secretion of cAMP and TGFβ by directly targeting adenylyl cyclase (AC) 9 and glycoprotein A repetitions predominant (GARP), respectively. E—Micro10a regulates Treg stability by targeting the transcriptional repressor Bcl-6 and the corepressor Ncor2. F—Micro15a/16 negatively regulates the expression of Foxp3 and CTLA-4. G—Micro568 regulates the activation, differentiation, and function of Tregs by targeting NFAT5. H—Let-7d plays an important role in the exosome-mediated immunosuppressive function of Tregs. I—Micro31 regulates periphery Treg generation by targeting Gpra5a. J—Micro125a-5p regulates the differentiation and function of Tregs by targeting IL-6R and Stat3. K—Micro126 influences the induction and suppressive function of Tregs through the PI3K/AKT pathway. L—Micro218 regulates the amount of Tregs by targeting VOPP1. M—Micro27 impairs the development and homeostasis of Tregs by targeting SMAD2/3, RUNX1, and c-Rel. N—Micro26a plays a vital role in the expansion and function of Tregs by targeting IL-6. O—Micro4281 promotes Tregs generation by binding to the TATA box of promoter of Foxp3.
Paper: The Role of MicroRNAs in Regulatory T Cells. Chao Liu, et al. J Immunol Res. 2020;2020:3232061. PMC7154970, F2
Pathway figure: Regulatory roles of microRNAs in Tregs
